# 15-hydroxyprostaglandin-I dehydrogenase (NADP+)
EC 1.1.1.231
Class: Oxidoreductases > Acting on the CH-OH group of donors > With NAD+ or NADP+ as acceptor
Systematic name: (5Z,13E)-(15S)-6,9alpha-epoxy-11alpha,15-dihydroxyprosta-5,13-dienoate:NADP+ 15-oxidoreductase
Also called: prostacyclin dehydrogenase; PG I2 dehydrogenase; prostacyclin dehydrogenase; NADP+-linked 15-hydroxyprostaglandin (prostacyclin) dehydrogenase; NADP+-dependent PGI2-specific 15-hydroxyprostaglandin dehydrogenase; 15-hydroxyprostaglandin-I dehydrogenase (NADP+)

[Reaction]
  (5Z,13E)-(15S)-6,9alpha-epoxy-11alpha,15-dihydroxyprosta-5,13-dienoate + NADP+ = (5Z,13E)-6,9alpha-epoxy-11alpha-hydroxy-15-oxoprosta-5,13-dienoate + NADPH + H+

[Reactions in KEGG]
  Prostaglandin I2 + NADP+ <=> (5Z,13E)-6,9alpha-Epoxy-11alpha-hydroxy-15-oxoprosta-5,13-dienoate + NADPH + H+ (R03520)

[Substrates]
  (5Z,13E)-(15S)-6,9alpha-epoxy-11alpha,15-dihydroxyprosta-5,13-dienoate; NADP+

[Products]
  (5Z,13E)-6,9alpha-epoxy-11alpha-hydroxy-15-oxoprosta-5,13-dienoate; NADPH; H+

[Pathways]
  Arachidonic acid metabolism (map00590)

[Comment]
  Specific for prostaglandin I2.

[History]
  EC 1.1.1.231 created 1990

[References]
  Korff JM and Jarabak J. Isolation and properties of an NADP+-dependent PGI2-specific 15-hydroxyprostaglandin dehydrogenase from rabbit kidney. Methods Enzymol 86:152-5 (1982) PMID:6182444
